# 1,2-dihydrosantonin:NAD+ 1,2-oxidoreductase
KEGG reaction R03882

[Equation]
1,2-Dihydrosantonin + NAD+ <=> alpha-Santonin + NADH + H+

[Compounds]
- NAD+ (C00003, C21H28N7O14P2)
- NADH (C00004, C21H29N7O14P2)
- H+ (C00080, H)
- alpha-Santonin (C02206, C15H18O3)
- 1,2-Dihydrosantonin (C02771, C15H20O3)

[Substrate-product pairs]
- NAD+ / NADH (RC00001)
- alpha-Santonin / 1,2-Dihydrosantonin (RC00991)

[Enzymes]
- alpha-santonin 1,2-reductase (EC 1.3.1.47)

[Comment]
- NADP+ (see R03883)

[Cross-references]
- RHEA: 23615
